Cytochrome P450 2J2 (CYP2J2, UniProt P51589)

Organism: Homo sapiens
Cofactors: Heme
EC: 1.14.14.1

Function
This enzyme metabolizes arachidonic acid predominantly via a NADPH-dependent olefin epoxidation to all four regioisomeric cis-epoxyeicosatrienoic acids. One of the predominant enzymes responsible for the epoxidation of endogenous cardiac arachidonic acid pools.

Reactions catalysed
Arachidonic acid + Oxygen => 19(S)-HETE + Water

Reactions it takes part in
Polyvidone => Cytochrome P450 2J2